TEL1 is a phosphatidylinositol-4-phosphate binding protein
GO-CAM causal activity model. Organism: Saccharomyces cerevisiae S288C.

Activities:
1. phosphatidylinositol-4-phosphate binding, enabled by TEL1 [PMID 37303233]

Gene products: TEL1